Reaction: ATP:1D-myo-inositol-5-diphosphate-pentakisphosphate phosphotransferase
KEGG reaction R08964

[Equation]
ATP + 5-PP-InsP5 <=> ADP + 1D-myo-Inositol 1,5-bis(diphosphate) 2,3,4,6-tetrakisphosphate

[Compounds]
- ATP (C00002, C10H16N5O13P3)
- ADP (C00008, C10H15N5O10P2)
- 5-PP-InsP5 (C11526, C6H19O27P7)
- 1D-myo-Inositol 1,5-bis(diphosphate) 2,3,4,6-tetrakisphosphate (C20690, C6H20O30P8)

[Substrate-product pairs]
- ATP / ADP (RC00002)
- 5-PP-InsP5 / 1D-myo-Inositol 1,5-bis(diphosphate) 2,3,4,6-tetrakisphosphate (RC00002)

[Pathways]
- Inositol phosphate metabolism (map00562)
- Metabolic pathways (map01100)

[Enzymes]
- diphosphoinositol-pentakisphosphate 1-kinase (EC 2.7.4.24)

[Orthologs]
- inositol-hexakisphosphate/diphosphoinositol-pentakisphosphate 1-kinase (PPIP5K, VIP, K13024): human PPIP5K2, PPIP5K1; budding yeast VIP1; Arabidopsis AT3G01310, AT5G15070

[Cross-references]
- RHEA: 10279
